# NrtR regulon

Organism: Aeromonas hydrophila subsp. hydrophila ATCC 7966
Source: RegPrecise 3
Regulator type: Transcription factor
Regulation mode: repressor
Size: 3 genes in 2 operons
Method: comparative genomics reconstruction; positions are relative to the first gene's start codon

Regulated operons:
Operon nrtR
  Site: TCGTGTGATATTATCTACCAA at -52 (score 5.9)
  nrtR (AHA_4210): Nudix-related transcriptional regulator NrtR
Operon pncA-pncB
  Site: TTGGTAGATAATATCACACGA at -44 (score 5.9)
  pncA (AHA_4211): Nicotinamidase (EC 3.5.1.19)
  pncB (AHA_4212): Nicotinate phosphoribosyltransferase (EC 2.4.2.11)

Biological process: NAD biosynthesis
Effector: Adenosine diphosphate ribose
Regulator family: NrtR
Regulator locus tag: AHA_4210
Regulog: NrtR - Psychromonadaceae/Aeromonadales
